One subsystem of iECDH10B_1368, a genome-scale metabolic model of Escherichia coli str. K-12 substr. DH10B: 2 reactions and 6 genes.

1. Phosphoethanolamine lipid IVa transport via vector periplasm to extracellular
   Periplasmic lipid A binding protein + 1' Phosphoethanolamin lipidIVa → 1' Phosphoethanolamin lipidIVa  (periplasm)
   Genes: (yhbG and yjgP and yjgQ) or (yhbG and yjgP and yjgQ and yrbK)

2. Phosphoethanolamine lipid IVa transport via vector periplasm to extracellular
   1' Phosphoethanolamin lipidIVa [periplasm] → Periplasmic lipid A binding protein [periplasm] + 1' Phosphoethanolamin lipidIVa [extracellular space]
   Genes: imp and rlpB

Subsystem: Lipopolysaccharide Biosynthesis Recycling